Left side:
- glutarate [glutarate(2−)] (inside): CHEBI:30921; formula C5H6O4, charge -2; SMILES O=C([O-])CCCC(=O)[O-]
Right side:
- glutarate [glutarate(2−)] (outside): CHEBI:30921; formula C5H6O4, charge -2; SMILES O=C([O-])CCCC(=O)[O-]
Reaction SMILES (left to right): O=C([O-])CCCC(=O)[O-]>>O=C([O-])CCCC(=O)[O-]
Status: approved, transport across a membrane, chemically balanced.

Enzymes curated in Swiss-Prot (7 proteins, 7 organisms):
- Mus musculus (Mouse): Slc22a7, Solute carrier family 22 member 7 (Q91WU2; experimental; PMID:12065749)
- Bos taurus (Bovine): SLC22A7, Solute carrier family 22 member 7 (A6QLW8; by similarity)
- Homo sapiens (Human): SLC22A7, Solute carrier family 22 member 7 (Q9Y694; by similarity)
- Oryctolagus cuniculus (Rabbit): SLC22A7, Solute carrier family 22 member 7 (Q3YAW7; by similarity)
- Pongo abelii (Sumatran orangutan) (Pongo pygmaeus abelii): SLC22A7, Solute carrier family 22 member 7 (Q5R540; by similarity)
- Rattus norvegicus (Rat): Slc22a7, Solute carrier family 22 member 7 (Q5RLM2; by similarity)
- Sus scrofa (Pig): SLC22A7, Solute carrier family 22 member 7 (Q1RPP5; by similarity)

Literature: PMID:12065749

These participants make up RHEA:76251: glutarate(in) = glutarate(out)
